# CLTC-SYK complex

Organism: Homo sapiens
Source: CORUM
Cell line: Ramos cells; HeLa cells
Purification: anti bait coimmunoprecipitation; pull down
Reference: PMID 19289168

Treatment of cells with Shiga toxin (Stx) induces the formation of a Syk-CHC complex which is required for efficient endocytosis of Stx. Syk-CHC complex formation is also induced by B cell receptor stimulation. For clathrin immunoprecipitation tests, the authors used anti-CHC-X22, which is directed against clathrin heavy chain 1

Subunits (2):
- CLTC (clathrin heavy chain): Clathrin heavy chain 1
- SYK (spleen associated tyrosine kinase): Tyrosine-protein kinase SYK

Functions: regulation of protein phosphorylation; regulation of B cell receptor signaling pathway; cellular response to molecule of bacterial origin; regulation of clathrin-dependent endocytosis
